phenyl acetate
Homo sapiens, Comparative Toxicogenomics Database, MeSH C570634

Interactions in context:
- BCHE protein results in increased hydrolysis of phenyl acetate (PMID 31247192)
- phenyl acetate inhibits the reaction [BCHE protein results in increased hydrolysis of benzoylthiocholine] (PMID 31247192)
- [Polyethylene Glycols binds to PON1 protein] which results in increased hydrolysis of phenyl acetate (PMID 22414384)
- PON1 3' UTR SNP affects the hydrolysis of phenyl acetate (PMID 20839225)
- PON1 intron SNP affects the hydrolysis of phenyl acetate (PMID 20839225)
- PON1 promoter SNP affects the hydrolysis of phenyl acetate (PMID 20839225)
- PON1 protein results in increased hydrolysis of phenyl acetate (PMID 22414384)
- PON1 SNP affects the metabolism of phenyl acetate (PMID 25027835)
- PON2 gene SNP affects the hydrolysis of phenyl acetate (PMID 20839225)
- PON3 gene SNP affects the hydrolysis of phenyl acetate (PMID 20839225)
- PPP1R9A 3' UTR SNP affects the hydrolysis of phenyl acetate (PMID 20839225)
